Caption: The life cycle of SARS-CoV-2 in the host cells. The S glycoproteins of the virion utilizes the cellular receptor angiotensin-converting enzyme 2 (ACE2) and cellular protease TMPRSS2 (transmembrane protease serine 2) to enter target cells through an endosomal pathway. The viral RNA is uncoated and released into the cytoplasm soon after the entry of the virus into the host cell. ORF1a and ORF1ab are translated to produce pp1a and pp1ab polyproteins, which are then cleaved by viral proteases encoded by ORF1a to produce 16 non-structural proteins that assemble into the RNA replicase-transcriptase complex (RTC). Both replication and transcription of negative-sense RNAs[(-)RNA)] are carried out by this RTC complex; during the replication phase, full-length (−) RNA copies of the genome are produced and used as templates for full-length (+) RNA genomes, in the transcription process, a subset of 7-9 sub-genomic RNAs, including those encoding all structural proteins, are produced through discontinuous transcription. Following the production of SARS-CoV-2 structural proteins, nucleocapsids are assembled in the cytoplasm from genomic RNA and N protein. Virion particles are formed by budding into the lumen of the endoplasmic reticulum (ER)–Golgi intermediate compartment and finally released from the infected cell through exocytosis.
Paper: Treatment and prevention strategies for the COVID 19 pandemic: A review of immunotherapeutic approaches for neutralizing SARS-CoV-2. Pravas Kumar Baral, et al. Int J Biol Macromol. 2021 Sep 1;186:490-500. PMC8256663, F2
Pathway figure: Treatment and prevention strategies for the COVID 19 pandemic: A review of immunotherapeutic approaches for neutralizing SARS-CoV-2
